fusarin C biosynthesis (MetaCyc pathway; reactions matched in BKMS-react)

1. S-adenosyl-L-methionine + acetyl-CoA + malonyl-CoA + soluble [acyl-carrier protein] + NADPH + H+ = (5E,7E,9E,11E,13Z)-5,9,11,13-tetramethylpentadeca-5,7,9,11,13-pentaene-2,4-dioyl-[acp] + coenzyme A + S-adenosyl-L-homocysteine + CO2 + NADP+ + H2O
   enzyme:  (EC 2.3.1)
   note: natural substrates, generic, protein
   ids: MetaCyc RXN-16738
2. S-adenosyl-L-methionine + carboxy-fusarin C = fusarin C + S-adenosyl-L-homocysteine
   enzyme:  (EC 2.1.1)
   note: natural substrates
   ids: MetaCyc RXN-16744
3. (5E,7E,9E,11E,13Z)-5,9,11,13-tetramethylpentadeca-5,7,9,11,13-pentaene-2,4-dioyl-[acp] + L-homoserine + ATP + NADPH = prefusarin + soluble [acyl-carrier protein] + AMP + diphosphate + NADP+ + H2O
   enzyme:  (EC 6.3.2)
   note: natural substrates, generic, protein
   ids: MetaCyc RXN-16739
4. prefusarin + NADPH + H+ + dioxygen = 20-hydroxy-prefusarin + NADP+ + H2O
   enzyme:  (EC 1.14.13)
   note: natural substrates
   ids: MetaCyc RXN-16740
5. 20-hydroxy-prefusarin + NADPH + H+ + dioxygen = 20-hydroxy-13-14 epoxy-prefusarin + NADP+ + H2O
   enzyme:  (EC 1.14.13)
   note: natural substrates
   ids: MetaCyc RXN-16741
6. 20-hydroxy-13-14 epoxy-prefusarin + NADPH + H+ + dioxygen = 20-hydroxy-fusarin + NADP+ + H2O
   enzyme:  (EC 1.14.13)
   note: natural substrates
   ids: MetaCyc RXN-16742
7. 20-hydroxy-fusarin = carboxy-fusarin C
   enzyme: no enzyme assigned
   note: natural substrates
   ids: MetaCyc RXN-16743
Gene names in square brackets are Swiss-Prot proteins with that EC number.